Tuning Rex rules HTLV-1 pathogenesis
Tuning Rex rules HTLV-1 pathogenesis. Kazumi Nakano, et al. Front Immunol. 2022;13:959962. PMC9523361, F5

Novel aspects of Rex and its effects on cellular pathways; (A)The interactome analysis between Rex and human cellular proteins revealed that Rex interacts with proteins involved in cellular pathways from transcription to translation (arrows in deep purple). Especially, Rex shows interactions with many ribosomal proteins, indicating a possible involvement of Rex in the host translational pathway. (B) Rex also interacts with proteins involved in immune response and signaling pathways (arrows in deep purple), suggesting that Rex may alter T cell functions and phenotypes by affecting these intracellular pathways (arrows in light purple). (C) Rex-overexpressing T cells showed alterations in a wide range of gene expression profiles (arrows in light purple). In the Rex expressing cells, the genes involved in the regulation of gene expression, cell cycle, and viral infection response are upregulated, while those involved in the humoral immune response and chemokine signaling pathway are downregulated. In addition, changes in splicing patterns were observed in various mRNAs in Rex expressing T cells (arrows in light purple). Particularly, exon inclusion in mRNAs encoding EGF-like domains and exon skipping in mRNAs encoding Ig-like domains are observed in high frequencies. In addition, the expression levels of natural NMD target mRNAs involved in various signaling pathways were elevated in Rex expressing T cells (arrows in light purple), possibly because of the NMD inhibitory function of Rex. Generated using Servier Medical Art, provided by Servier, licensed under a Creative Commons Attribution 3.0 unported license.

Candidate Homo sapiens genes, from OCR of the figure and alias matching: CTRL, ATF2, IFNG, IL2
Candidate Mus musculus genes, from OCR of the figure and alias matching: Crm, Ctrl, Atf2, Ifng, Il2
